p70S6K group
Homo sapiens, Phospho.ELM

Substrates and sites (2):
- EEF2K (eukaryotic elongation factor 2 kinase): S366 KCGSPRVRTLSGSRPPLLRPL; PMID 11500364
- RPS6 (ribosomal protein S6): S235 QEQIAKRRRLSSLRASTSKSE; S236 EQIAKRRRLSSLRASTSKSES; PMID 15471950, 15358595
